Thermodynamics of the reactions of alcohol dehydrogenase (EC 1.1.1.2), NIST TECRDB

2-propanol(aq) + NADP(ox)(aq) = acetone(aq) + NADP(red)(aq)
  03KIN Method: spectrophotometry coupled with enzymatic assay.
  - K' 0.126, T 278.15 K, pH 7.82, I 0.25 M, rating A
  - K' 0.162, T 298.15 K, pH 7.49, I 0.25 M, rating A
  - K' 0.0353, T 298.15 K, pH 6.75, I 0.25 M, rating A
  - K' 0.026, T 298.15 K, pH 6.67, I 0.25 M, rating A
  - K' 0.00344, T 298.15 K, pH 5.71, I 0.25 M, rating A
  - K' 0.0656, T 288.15 K, pH 7.31, I 0.25 M, rating A
  - K' 0.00673, T 278.15 K, pH 6.43, I 0.25 M, rating A
  - K' 0.0646, T 313.15 K, pH 6.69, I 0.25 M, rating A
  - K' 0.00925, T 298.15 K, pH 6.19, I 0.25 M, rating A
  - K' 0.328, T 313.15 K, pH 7.4, I 0.25 M, rating A
  - K' 0.155, T 278.15 K, pH 7.87, I 0.25 M, rating A
  - K' 0.00239, T 288.15 K, pH 5.79, I 0.25 M, rating A
  - K' 0.393, T 308.15 K, pH 7.62, I 0.25 M, rating A
  - K' 0.292, T 298.15 K, pH 7.72, I 0.25 M, rating A
  - K' 0.0558, T 308.15 K, pH 6.7, I 0.25 M, rating A
  - K' 0.00145, T 308.15 K, pH 6.13, I 0.25 M, rating A
  - K' 0.00533, T 313.15 K, pH 5.63, I 0.25 M, rating A
  - K' 0.357, T 278.15 K, pH 8.19, I 0.25 M, rating A
  - K' 0.0132, T 298.15 K, pH 6.3, I 0.25 M, rating A
  - K' 0.0701, T 298.15 K, pH 7.11, I 0.25 M, rating A
  - K' 0.191, T 313.15 K, pH 7.18, I 0.25 M, rating A
  - K' 0.0169, T 288.15 K, pH 6.73, I 0.25 M, rating A
  - K' 0.104, T 288.15 K, pH 7.55, I 0.25 M, rating A
  - K' 0.113, T 308.15 K, pH 7.06, I 0.25 M, rating A
  - K' 0.435, T 313.15 K, pH 7.59, I 0.25 M, rating A
  - K' 0.0967, T 298.15 K, pH 7.25, I 0.25 M, rating A
  - K' 0.551, T 298.15 K, pH 8.02, I 0.25 M, rating A
  - K' 0.00938, T 308.15 K, pH 5.87, I 0.25 M, rating A
  - K' 0.00145, T 313.15 K, pH 6.1, I 0.25 M, rating A
  - K' 0.579, T 313.15 K, pH 7.65, I 0.25 M, rating A
  - K' 0.0277, T 278.15 K, pH 7.25, I 0.25 M, rating A
  - K' 0.381, T 288.15 K, pH 8.11, I 0.25 M, rating A
  - K' 0.477, T 308.15 K, pH 7.66, I 0.25 M, rating A
  - K' 0.251, T 308.15 K, pH 7.43, I 0.25 M, rating A
  - K' 0.0519, T 313.15 K, pH 6.58, I 0.25 M, rating A
  - K' 0.0706, T 278.15 K, pH 7.62, I 0.25 M, rating A
  - K' 0.882, T 308.15 K, pH 7.96, I 0.25 M, rating A
  - K' 0.0459, T 278.15 K, pH 7.38, I 0.25 M, rating A
  - K' 0.144, T 308.15 K, pH 7.19, I 0.25 M, rating A
  - K' 0.00973, T 288.15 K, pH 6.37, I 0.25 M, rating A
  - K' 0.00449, T 288.15 K, pH 5.99, I 0.25 M, rating A
  - K' 0.0233, T 313.15 K, pH 6.23, I 0.25 M, rating A
  - K' 0.236, T 298.15 K, pH 7.68, I 0.25 M, rating A
  - K' 0.188, T 288.15 K, pH 7.8, I 0.25 M, rating A
  - K' 0.00531, T 308.15 K, pH 5.67, I 0.25 M, rating A
  - K' 0.0103, T 313.15 K, pH 5.85, I 0.25 M, rating A
  - K' 0.131, T 313.15 K, pH 7.03, I 0.25 M, rating A
  - K' 0.00413, T 278.15 K, pH 6.06, I 0.25 M, rating A
  - K' 1.08, T 313.15 K, pH 7.93, I 0.25 M, rating A
  - K' 0.0183, T 278.15 K, pH 6.88, I 0.25 M, rating A
  - K' 0.0236, T 288.15 K, pH 6.82, I 0.25 M, rating A
  - K' 0.0208, T 308.15 K, pH 6.25, I 0.25 M, rating A
  - K' 0.00145, T 278.15 K, pH 5.88, I 0.25 M, rating A
  - K' 0.0111, T 278.15 K, pH 6.8, I 0.25 M, rating A
  - K' 0.0037, T 278.15 K, pH 6.32, I 0.25 M, rating A
  - K' 0.00636, T 298.15 K, pH 5.92, I 0.25 M, rating A
  - K' 0.00651, T 288.15 K, pH 6.25, I 0.25 M, rating A
  - K' 0.15, T 288.15 K, pH 7.74, I 0.25 M, rating A
  - K' 0.0425, T 308.15 K, pH 6.61, I 0.25 M, rating A
  - K' 0.0428, T 288.15 K, pH 7.18, I 0.25 M, rating A